Of E3 Ubiquitin Ligases in Cancer Immunity: Opportunities and Challenges
Potential of E3 Ubiquitin Ligases in Cancer Immunity: Opportunities and Challenges. Peng Ye, et al. Cells. 2021 Dec;10(12):3309. PMC8699390, F3

E3 ligases regulate NF-κB pathway activation. The classic NF-κB activation pathway is activated by TNF, TLR, IL-1, and TCR, and the noncanonical NF-κB activation pathway is activated by CD40L, RANKL, TWEAK, BAFF, LTβ, and LIGHT. The E3 ligase in the green module can promote NF-κB pathway activation, whereas the E3 ligase in the gray module inhibits NF-κB pathway activation. This Figure includes some elements from Servier Medical Art, licensed under a Creative Commons Attribution 3.0 Unported License.

Possible Homo sapiens genes, matched automatically to the figure's text: TRAF6, TRIM4, TRIM5, TRIM23, TRIM25, TRIM6, TRIM13, TRIM21, TRIM40, TRIM8, ITCH, TRIM22, TRIM38, TRIM52, TRIM14, TRIM37, TRIM32, TRIM56, RELB
